carbon tetrachloride degradation II

9 reactions in ModelSEED biochemistry, ordered through shared intermediates.

1. formate:NADP+ oxidoreductase (rxn00103): NADP + Formate <=> NADPH + CO2. EC 1.17.1.10, 1.2.1.43
2. RXN-8401.c (rxn24897): Tetrachloromethane + Donor-H2 <=> H+ + Cl- + Acceptor + trichloromethyl radical
3. RXN-8406.c (rxn24901): trichloromethyl radical + Donor-H2 <=> 3 H+ + Cl- + Acceptor + dichlorocarbene
4. RXN-8407.c (rxn24902): H2O + dichlorocarbene <=> H+ + 2 Cl- + CO
5. carbon-monoxide dehydrogenase (ferredoxin) (rxn17208): H2O + CO + Oxidized-ferredoxins <=> CO2 + 3 H+ + Reduced-ferredoxins. EC 1.2.7.4
6. unnamed reaction (rxn44949): 2 Tetrachloromethane + Donor-H2 <=> 2 H+ + 2 Cl- + Acceptor + 2 trichloromethyl radical
7. unnamed reaction (rxn47833): 2 trichloromethyl radical + Donor-H2 <=> 2 H+ + 2 Cl- + Acceptor + 2 dichlorocarbene
8. RXN-8408.c (rxn24903): 2 H2O + dichlorocarbene <=> Formate + 3 H+ + 2 Cl-
9. unnamed reaction (rxn40505): H2O + CO + 2 Oxidized-ferredoxins <=> CO2 + 3 H+ + 2 Reduced-ferredoxins. EC 1.2.7.4

Classes: Carbon Tetrachloride Degradation; Chlorinated Compound Degradation; Degradation/Utilization/Assimilation